CRL4-DCAF13 E3 ubiquitin ligase complex, CUL4A variant
Organism: Homo sapiens
Complex Portal accession: CPX-2399
Also called: (CRL4)DCAF13 complex
Assembly: Heterotetramer

E3 ubiquitin ligase which catalyzes the transfer of ubiquitin from an E2 enzyme to a substrate bound to a substrate receptor DCAF13. The complex is active in preimplantation embryonic development by ubiqitinating and targeting for destruction SUV39H1/2 (O43463/Q9H5I1) thereby triggering histone H3 lysine‐9 demethylation and zygotic genome reprogramming.

Properties: The cullin protein (CUL4A/B) acts as an assembly factor that provides a scaffold for assembly of a RING box-domain protein (RBX1), the adaptor protein (DDB1) and a substrate receptor known as a DCAFs (DDB1 and Cullin4-Associated Factor) recruited by DDB1 which in turn recognize specific substrate proteins for ubiquitination. DDB1 uses one of its three beta-propeller domains to anchor to the N-terminal region of CUL4 whilst the other two form an interwoven double-propeller U-shaped fold which provide a binding surface for DCAF proteins.

Gene Ontology: Cul4A-RING E3 ubiquitin ligase complex (GO:0031464); ubiquitin protein ligase activity (GO:0061630); ubiquitin binding (GO:0043130); regulation of gene expression, epigenetic (GO:0040029); regulation of embryonic development (GO:0045995)

Components:
- RBX1 (E3 ubiquitin-protein ligase RBX1, UniProt P62877), 1 copy
- CUL4A (Cullin-4A, UniProt Q13619), 1 copy
- DDB1 (DNA damage-binding protein 1, UniProt Q16531), 1 copy
- DCAF13 (DDB1- and CUL4-associated factor 13, UniProt Q9NV06), 1 copy

EC: 2.3.2.27
Reactome: R-HSA-976149
Evidence: biological system reconstruction evidence based on inference from background scientific knowledge used in manual assertion (ECO:0005547)
References: PMID 16949367, PMID 30111536